Interleukin-6 signaling

Organism: Homo sapiens
Source: Reactome R-HSA-1059683; GO: interleukin-6-mediated signaling pathway (GO:0070102)

Part of: Interleukin-6 family signaling

Interleukin-6 (IL-6) is a pleiotropic cytokine with roles in processes including immune regulation, hematopoiesis, inflammation, oncogenesis, metabolic control and sleep. It is the founding member of a family of IL-6-related cytokines such as IL-11, IL-27 leukemia inhibitory factor (LIF), cilliary neurotrophic factor (CNTF) and oncostatin M.
The IL-6 receptor (IL6R) consists of an alpha subunit that specifically binds IL-6 and a beta subunit, IL6RB or gp130, which is the signaling component of all the receptors for cytokines related to IL-6. IL6R alpha exists in transmembrane and soluble forms. The transmembrane form is mainly expressed by hepatocytes, neutrophils, monocytes/macrophages, and some lymphocytes. Soluble forms of IL6R (sIL6R) are also expressed by these cells. Two major mechanisms for the production of sIL6R have been proposed. Alternative splicing generates a transcript lacking the transmembrane domain by using splicing donor and acceptor sites that flank the transmembrane domain coding region. This also introduces a frameshift leading to the incorporation of 10 additional amino acids at the C terminus of sIL6R.A second mechanism for the generation of sIL6R is the proteolytic cleavage or 'shedding' of membrane-bound IL-6R. Two proteases ADAM10 and ADAM17 are thought to contribute to this (Briso et al. 2008). sIL6R can bind IL6 and stimulate cells that express gp130 but not IL6R alpha, a process that is termed trans-signaling. This explains why many cells, including hematopoietic progenitor cells, neuronal cells, endothelial cells, smooth muscle cells, and embryonic stem cells, do not respond to IL6 alone, but show a remarkable response to IL6/sIL6R. It is clear that the trans-signaling pathway is responsible for the pro-inflammatory activities of IL-6 whereas the membrane bound receptor governs regenerative and anti-inflammatory IL-6 activities
IL6R signal transduction is mediated by two pathways:the JAK-STAT (Janus family tyrosine kinase-signal transducer and activator of transcription) pathway and the Ras-MAPK (mitogen-activated protein kinase) pathway. Negative regulators of IL-6 signaling include SOCS (suppressor of cytokine signals) and SHP2. Within the last few years different antibodies have been developed to inhibit IL-6 activity, and the first such antibodies have been introduced into the clinic for the treatment of inflammatory diseases (Kopf et al. 2010).
PMID: 24986424, 20811382, 27016501, 20410258

Steps, following the curated links (steps without a link are placed after those that make their inputs):

(1) IL6R binds IL6R inhibitors
Interleukin-6 (IL-6) is a pleiotropic pro-inflammatory cytokine. Its deregulation is associated with chronic inflammation, and multifactorial auto-immune disorders (Kaur et al. 2020). Tocilizumab is an anti-IL-6 receptor monoclonal antibody (mAb) with immunosuppressive action for chronic autoimmune indications such as rheumatoid arthritis (Choy et al. 2002). Satralizumab is a humanized monoclonal antibody that is approved (Heo 2020) for the treatment of neuromyelitis optica spectrum disorder (NMOSD), a rare autoimmune disease (Rosso et al. 2020, Duchow & Bellmann-Strobl 2021). Sarilumab is a human monoclonal antibody against the interleukin-6 receptor (Xu et al. 2020) developed for the treatment of rheumatoid arthritis (Strand et al. 2020).
In a small, uncontrolled study, Xu et al. suggest tocilizumab might attenuate the "cytokine storm" seen in Covid-19 patients by resolving high levels of IL6 and other proinflammatory cytokines (Xu et al. 2020). Sarhan et al. concluded from a small study of 25 Covid-19 patients that tocilizumab administration resulted in significant therapeutic effect and improvement of all laboratory parameters (Sarhan et al. 2021). In the much larger Randomised Evaluation of COVID-19 Therapy (RECOVERY) trial, tocilizumab administered by intravenous infusion to Covid-19 patients resulted in reduced risk of death and shortened hospitalisation times (Hornby et al. 2021 preprint https://www.medrxiv.org/content/10.1101/2021.02.11.21249258v1)). China's National Health Commission has authorised tocilizumab's use to treat patients with serious COVID-19-induced lung damage (Luo et al. 2020, Zhang et al. 2020a,b). Other IL6 inhibitors need further study to assess their efficacy in Covid-19 patients (Khan et al. 2021).
Reaction: IL6R [plasma membrane] + IL6R inhibitors [extracellular region] => IL6R:IL6R inhibitors [plasma membrane]
Where:
  IL6R inhibitors = any of sarilumab (7999), satralizumab (9093), tocilizumab (6881)
  IL6R:IL6R inhibitors = complex of IL6R, IL6R inhibitors
PMID: 32253759, 32350134, 31992476, 32234467, 33081825, 32243501, 33314148, 33550688, 32797372, 33579777, 12483717, 32306778, 33167776

(2) IL6 binds IL6R
Interleukin-6 (IL6) site I interacts with the Interleukin-6 receptor subunit α (IL6Rα), which is non-signaling but ligand-specific (Taga et al. 1989).
Reaction: IL6 [extracellular region] + IL6R [plasma membrane] => IL6:IL6R [plasma membrane]
Inhibited by: IL6R:IL6R inhibitors [plasma membrane]
Where:
  IL6:IL6R = complex of IL6, IL6R
PMID: 2788034
Follows, from another pathway: NFκB stimulates IL6 gene expression (in Activation of STAT3 by cadherin engagement)
Leads to: step 4

(3) JAK1,JAK2,(TYK2) bind IL6ST
The tyrosine kinases JAK1, JAK2 and Tyk2 associate with the cytoplasmic domain of the interleukin-6 receptor β subunit (IL6ST, GP130) (Stahl et al. 1994), via interactions with the membrane proximal Box1/Box2 region, motifs conserved amongst many cytokine receptors. This region of IL6ST is sufficient for JAK activation (Narazaki et al. 1994). The interbox region is also involved in JAK binding (Haan et al. 2000). This is a strong and stable association considered to be constitutive (Heinrich et al. 2003). The N-terminal region of JAK1 contains a FERM domain that is crucial for receptor association (Haan et al. 2001, Hilkens et al. 2001). Interleukin-6 (IL6) induces rapid phosphorylation and activation of JAK1, JAK2 and TYK2 in cells (Guschin et al. 1995), but experiments in JAK1-deficient cell lines (Guschin et al. 1995) and Jak1 -/- mice (Rodig et al. 1998) where IL6-induced responses (Il6st phosphorylation and activation of Stat1 and Stat3) were greatly impaired, suggest that JAK1 is the key kinase for signal transduction. One possible model is that JAK1 associates with IL6ST and triggers downstream events, but requires either JAK2 or TYK2 for efficient activation or ligand-induced dimerization of the receptor complex.
Reaction: IL6ST [plasma membrane] + JAK1, JAK2, (TYK2) [cytosol] => IL6ST:JAK1, JAK2, (TYK2) [plasma membrane]
Where:
  JAK1, JAK2, (TYK2) = any of JAK1, JAK2, TYK2
  IL6ST:JAK1, JAK2, (TYK2) = complex of IL6ST, JAK1, JAK2, (TYK2)
PMID: 7537214, 11557047, 8272873, 10861237, 12773095, 8134389, 11468294, 9590172
Leads to: step 4, step 6
Leads on, in another pathway, to: gp130:JAKs bind CNTFR (in IL-6-type cytokine receptor ligand interactions); IL35 binds IL-12RB2:IL6ST receptor (in Interleukin-35 Signalling); IL35 binds IL6ST:IL6ST receptor (in Interleukin-35 Signalling)

(4) IL6:IL6R binds IL6ST:JAKs
The complex of interleukin-6 (IL6) bound to the IL6 receptor α subunit (IL6R) binds the IL-6 receptor β subunit IL6ST (gp130), which constitutively binds JAK kinases. Site II of IL6 interacts with the cytokine binding-homology region of IL6ST. Subsequently, site III of IL6 interacts with the IL6ST immunoglobulin-like activation domain.
Reaction: IL6:IL6R + IL6ST:JAK1, JAK2, (TYK2) => IL6:IL6RA:IL6RB:JAKs
Takes place in: plasma membrane
Where:
  IL6:IL6RA:IL6RB:JAKs = complex of IL6:IL6R, IL6ST:JAK1, JAK2, (TYK2)
PMID: 2788034
Leads to: step 7

(5) IL6 binds IL6R-2
The short, soluble form of Interleukin-6 receptor α (IL6R-2, sIL6R), like the longer membrane-associated form IL6R, binds circulating Interleukin-6 (IL6). IL6R-2 is generated by limited proteolysis of the longer membrane associated form and by translation of an alternatively spliced mRNA. The IL6:IL6R-2 dimer can associate with the IL6 receptor signaling β subunit IL6ST (gp130) and stimulate cells that do not express IL6R, a process termed trans-signaling. IL6ST is expressed in many cell types that do not express IL6R (Rose-John et al. 2006).
Reaction: IL6 + IL6R-2 => IL6:IL6R-2
Takes place in: extracellular region
Where:
  IL6:IL6R-2 = complex of IL6, IL6R-2
PMID: 2788034, 16707558
Leads to: step 20, step 6

(6) IL6:sIL6R binds to JAKs:IL6RB (gp130)
The complex of interleukin-6 (IL6) and the soluble, short form of the IL6 receptor (IL6R-2) binds to surface expressed IL6ST (gp130), a process known as trans signaling (Rose-John et al. 2006). This process is negatively regulated by the soluble form of IL6ST (IL6ST-2).
Reaction: IL6:IL6R-2 [extracellular region] + IL6ST:JAK1, JAK2, (TYK2) [plasma membrane] => IL6:sIL6R:IL6RB:JAKs [plasma membrane]
Inhibited by: IL6:sIL6R:sgp130 [extracellular region]
Where:
  IL6:sIL6R:IL6RB:JAKs = complex of IL6:IL6R-2, IL6ST:JAK1, JAK2, (TYK2)
  IL6:sIL6R:sgp130 = complex of IL6:IL6R-2, IL6ST-2
PMID: 2788034, 16707558, 2261637
Leads to: step 7

(7) Assembly of hexameric IL-6 receptor
There are three contact sites between IL-6, IL-6R and gp130, named site I, II and III. Site I and II correspond to the respective sites of the growth hormone receptor complex whereas site III is only found in receptor complexes with at least three subunits. Various models of the IL-6 receptor complex have been proposed (Scheller & Rose-John 2006), but crystallographic data suggest the assembly of a hexameric complex containing two IL-6, two IL-6RA and two gp130 subunits. It has been argued that the minimal signalling complex is one IL6:IL6R complex bound to two gp130 proteins (Grotzinger et al. 1999).
The quaternary structures of other IL-6/IL-12 family signaling complexes suggest they have a similar topology (Boulanger et al. 2003). IL-6 binding is achieved by the cytokine-binding and the immunoglobulin-like domains (Boulanger et al. 2003). The gp130 fibronectin-like domains are thought to position the transmembrane domains of the paired gp130 receptor complexes in close proximity and thereby induce signaling (Skiniotis et al. 2005). Forced dimerization of gp130 with itself or the related Interleukin-27 receptor subunit α (WSX-1), Leukemia inhibitory factor receptor or Oncostatin M receptors led to constitutive, ligand-independent STAT1 and/or STAT3 activation and ERK1/2 phosphorylation, suggesting that all heterodimeric gp130-type receptor complexes are activated by a similar mechanism in which close juxtaposition of the intracellular receptor domains is sufficient for signal induction (Suthaus et al. 2010).
Reaction: 2 IL6 receptor trimer:JAKs => IL6 receptor hexamer:JAKs
Takes place in: plasma membrane
Where:
  IL6 receptor trimer:JAKs = any of IL6:IL6RA:IL6RB:JAKs, IL6:sIL6R:IL6RB:JAKs
  IL6 receptor hexamer:JAKs = complex of 2 IL6 receptor trimer:JAKs
PMID: 10494829, 16741736, 15895091, 12829785, 20554759
Leads to: step 8

(8) JAK activation
The molecular mechanism of Jak activation upon cytokine stimulation is not understood in detail (Haan et al. 2008). Cytokine-induced receptor aggregation and the resulting close proximity of Jaks bound to the β receptor subunit is believed to trigger trans-phosphorylation of Jak tyrosines in their kinase activation loop, conferring kinase activity. This active state is believed to be maintained by further autocatalytic tyrosine phosphorylations. For JAK1 the activation loop tyrosine residues are predicted by homology with models of JAK2 (Lindauer et al. 2001) to be Tyr-1034/1035. Mutation of Tyr-1034 abolishes JAK1 kinase activity (Liu et al. 1997). Evidence supporting JAK1 transphosphorylation includes JAK1 mutant cell lines, which cannot activate Tyk2 after stimulation with interferon α/β (Velazquez et al. 1995) and the observation that IL-2 cannot activate JAK1 in the absence of JAK3 (Oakes et al. 1996). The receptor is not merely a docking site for JAKs as certain gp130 residues are required for JAK1 activation, but not essential for JAK1 binding (Haan et al. 2002).
Reaction: IL6 receptor hexamer:JAKs [plasma membrane] + 12 ATP [cytosol] => 12 ADP [cytosol] + IL6 receptor hexamer:Activated JAKs [plasma membrane]
Where:
  IL6 receptor hexamer:Activated JAKs = complex of 2 IL6 receptor trimer:Activated JAKs
  IL6 receptor trimer:Activated JAKs = any of IL6:IL6RA:IL6RB:Activated JAKs, IL6:sIL6R:IL6RB:Activated JAKs
  IL6:IL6RA:IL6RB:Activated JAKs = complex of IL6RB:Activated JAKs, IL6:IL6R
  IL6RB:Activated JAKs = complex of IL6ST, Activated JAK1, JAK2, TYK2
  Activated JAK1, JAK2, TYK2 = any of p-Y1034-JAK1, p-Y1007-JAK2, p-Y1054-TYK2
  p-Y1034-JAK1: with O4'-phospho-L-tyrosine at 1034
  p-Y1007-JAK2: with O4'-phospho-L-tyrosine at 1007
  p-Y1054-TYK2: with O4'-phospho-L-tyrosine at 1054
  IL6:sIL6R:IL6RB:Activated JAKs = complex of IL6:IL6R-2, IL6RB:Activated JAKs
PMID: 11287676, 18178840, 8272873, 11742534, 9382798, 8986719, 8134389, 7531704
Leads to: step 9
Leads on, in another pathway, to: IL6-activated JAK1 phosphorylates CD274 (in PD-L1(CD274) glycosylation and translocation to plasma membrane); CD274 N-linked glycosylation in ER (in PD-L1(CD274) glycosylation and translocation to plasma membrane)

(9) Phosphorylation of gp130
Activated JAKs are believed to be responsible for phosphorylating the cytoplasmic region of IL6ST (gp130) (Wang & Fuller 1994, Reich & Liu 2006) creating docking sites for adaptor and downstream signaling molecules, in particular the factors STAT1 and STAT3. Several phosphotyrosine residues of IL6ST are docking sites for STATs (Stahl et al. 1995, Gerhartz et al. 1996). Tyr-759 phosphorylation allows recruitment of the phosphatase SHP2.
Reaction: 20 ATP [cytosol] + IL6 receptor hexamer:Activated JAKs [plasma membrane] => 20 ADP [cytosol] + Tyrosine phosphorylated IL6 receptor hexamer:Activated JAKs [plasma membrane]
Where:
  Tyrosine phosphorylated IL6 receptor hexamer:Activated JAKs = complex of 2 IL6:IL6RA:Tyrosine phosphorylated IL6RB:Activated JAKs
  IL6:IL6RA:Tyrosine phosphorylated IL6RB:Activated JAKs = any of IL6:IL6RA:Tyrosine phosphorylated IL6RB:Activated JAKs, IL6:sIL6R:Tyrosine phosphorylated IL6ST:Activated JAKs
  IL6:sIL6R:Tyrosine phosphorylated IL6ST:Activated JAKs = complex of IL6:IL6R-2, Tyrosine phosphorylated IL6ST:Activated JAKs
  Tyrosine phosphorylated IL6ST:Activated JAKs = complex of Activated JAK1, JAK2, TYK2, p-5Y-IL6ST-1
  p-5Y-IL6ST-1: with O4'-phospho-L-tyrosine at 767, O4'-phospho-L-tyrosine at 814, O4'-phospho-L-tyrosine at 905, O4'-phospho-L-tyrosine at 915, O4'-phospho-L-tyrosine at 759
PMID: 7812050, 16868551, 7871433, 8662591
Leads to: step 19, step 16, step 10
Leads on, in another pathway, to: Tyrosine phosphorylated IL6ST binds STAT3 (in Activation of STAT3 by cadherin engagement)

(10) STATs bind gp130 phosphotyrosines
STAT1 binds to IL6ST (gp130) via phosphotyrosine residues 905 and 915 within two YXPD recognition motifs. STAT3 can be recruited to these sites and to two additional sites around Y767 and Y814 that have less restricted sequence recognition requirements (YXXQ) (Gerhartz et al. 1996). After receptor binding, STATs are phosphorylated on a single tyrosine residue by JAKs (Hemmann et al. 1996).
Reaction: STAT1, STAT3 [cytosol] + Tyrosine phosphorylated IL6 receptor hexamer:Activated JAKs [plasma membrane] => Tyrosine phosphorylated IL6 receptor hexamer:Activated JAKs:STAT1,STAT3 [plasma membrane]
Where:
  STAT1, STAT3 = any of STAT3, STAT1
  Tyrosine phosphorylated IL6 receptor hexamer:Activated JAKs:STAT1,STAT3 = complex of STAT1, STAT3, Tyrosine phosphorylated IL6 receptor hexamer:Activated JAKs
PMID: 8662795, 8662591
Leads to: step 11

(11) Tyrosine phosphorylation of STAT1, STAT3 by IL6 receptor
Interleukin-6 (IL6) activates the tyrosine phosphorylation of STATs (Akira et al. 1994, Zhong et al. 1994) by receptor-associated JAKs (Hemmann et al. 1996) at a site that is essential for dimerization. For STAT1 this is tyrosine-701, for STAT3 tyrosine-705 (Kaptein et al. 1996, Shuai et al. 1994). Tyrosine phosphorylation leads to homo- or heterodimerization and translocation to the nucleus (Zhong et al. 1994), where the dimers bind to enhancers of IL6- inducible genes e.g. acute phase protein genes, resulting in transcriptional activation.
Reaction: Tyrosine phosphorylated IL6 receptor hexamer:Activated JAKs:STAT1,STAT3 [plasma membrane] + 2 ATP [cytosol] => Tyrosine phosphorylated IL6 receptor hexamer:Activated JAKs:Tyrosine phosphorylated STAT1,STAT3 [plasma membrane] + 2 ADP [cytosol]
Catalyst: Tyrosine phosphorylated IL6 receptor hexamer:Activated JAKs:STAT1,STAT3 [plasma membrane], non-membrane spanning protein tyrosine kinase activity (active unit: Activated JAK1, JAK2, TYK2) (EC 2.7.10.2)
Inhibited by: Tyrosine phosphorylated IL6 receptor hexamer:Activated JAKs:SOCS3 [plasma membrane]
Where:
  Tyrosine phosphorylated IL6 receptor hexamer:Activated JAKs:Tyrosine phosphorylated STAT1,STAT3 = complex of p-Y701-STAT1, p-Y705-STAT3, Tyrosine phosphorylated IL6 receptor hexamer:Activated JAKs
  p-Y701-STAT1, p-Y705-STAT3 = any of p-Y705-STAT3(1-770), p-Y701-STAT1(1-750)
  p-Y705-STAT3(1-770): with O4'-phospho-L-tyrosine at 705
  p-Y701-STAT1(1-750): with O4'-phospho-L-tyrosine at 701
  Tyrosine phosphorylated IL6 receptor hexamer:Activated JAKs:SOCS3 = complex of SOCS3, Tyrosine phosphorylated IL6 receptor hexamer:Activated JAKs
PMID: 8626374, 7512451, 8662795, 7510216, 8140422
Leads to: step 12, step 15

(12) Phosphorylated STATs are released
Following phosphorylation, STATs are released from the receptor.
Reaction: Tyrosine phosphorylated IL6 receptor hexamer:Activated JAKs:Tyrosine phosphorylated STAT1,STAT3 [plasma membrane] => p-Y701-STAT1, p-Y705-STAT3 [cytosol] + Tyrosine phosphorylated IL6 receptor hexamer:Activated JAKs [plasma membrane]
PMID: 8140422
Leads to: step 13

(13) Phosphorylated STAT1, STAT3 form dimers
STATs can form dimers in the unphosphorylated state but only phosphorylated dimers are in the correct conformation to to bind consensus DNA sequences of target genes in the nucleus (Riech & Liu 2006).
Reaction: 3 p-Y701-STAT1, p-Y705-STAT3 => p-Y701-STAT1 dimer,p-Y705-STAT3 dimer,p-Y701-STAT1:p-Y705-STAT3
Takes place in: cytosol
Where:
  p-Y701-STAT1 dimer,p-Y705-STAT3 dimer,p-Y701-STAT1:p-Y705-STAT3 = any of 2x(p-Y705-STAT3), p-Y701-STAT1: p-Y-705-STAT3, p-Y701-STAT1 dimer
  2x(p-Y705-STAT3) = complex of 2 p-Y705-STAT3(1-770)
  p-Y701-STAT1: p-Y-705-STAT3 = complex of p-Y701-STAT1(1-750), p-Y705-STAT3(1-770)
  p-Y701-STAT1 dimer = complex of 2 p-Y701-STAT1(1-750)
PMID: 9630226, 16868551, 8140422
Leads to: step 14

(14) STAT1 and STAT3 dimers translocate to the nucleus
In untreated cells STAT1 and STAT3 are distributed diffusely in the cytoplasm and nucleus. A few minutes after Interleukin-6 treatment both are preferentially located in the nucleus. This translocation is transient; after 2 hours the distribution is comparable to that of untreated cells (Zhang et al. 1995). It is believed that STATs entry to the nucleus is mediated by importins via nuclear pore complexes (NPCs) (Reich & Liu 2006).
Reaction: p-Y701-STAT1 dimer,p-Y705-STAT3 dimer,p-Y701-STAT1:p-Y705-STAT3 [cytosol] => STAT1/3 homo and heterodimers [nucleoplasm]
Where:
  STAT1/3 homo and heterodimers = any of p-Y701-STAT1 dimer, p-Y701-STAT1:p-Y705-STAT3, 2x(p-Y705-STAT3)
  p-Y701-STAT1:p-Y705-STAT3 = complex of p-Y705-STAT3(1-770), p-Y701-STAT1(1-750)
PMID: 7701321, 16868551

(15) Serine phosphorylation of STATs
In addition to tyrosine phosphorylation, STAT1 and STAT3 are phosphorylated at serine-727, which contributes to maximal transcriptional activity (Wen & Darnell 1997, Shen et al. 2004). Though several candidates exist, including Protein kinase C delta (Jain et al. 1999), the kinase responsible for Interleukin-6 regulation of STAT serine phosphorylation is unknown (Jain et al. 1999, Abe et al. 2001, Chung et al. 1997) and the significance of serine phosphorylation is unclear (Decker & Kovarik 2000). STAT3 modifed by serine phosphorylation augments oxidative phosphorylation in mitochondria and supported cellular transformation by oncogenic Ras (Reich 2009).
Reaction: Tyrosine phosphorylated IL6 receptor hexamer:Activated JAKs:Tyrosine phosphorylated STAT1,STAT3 [plasma membrane] + 2 ATP [cytosol] => Tyrosine phosphorylated IL6 receptor hexamer:Activated JAKs:Tyrosine/serine phosphorylated STAT1/3 [plasma membrane] + 2 ADP [cytosol]
Where:
  Tyrosine phosphorylated IL6 receptor hexamer:Activated JAKs:Tyrosine/serine phosphorylated STAT1/3 = complex of Tyrosine phosphorylated IL6 receptor hexamer:Activated JAKs, Tyrosine/serine phosphorylated STAT1, STAT3
  Tyrosine/serine phosphorylated STAT1, STAT3 = any of p-STAT1-alpha {O4'-phospho-L-tyrosine at 701, O-phospho-L-serine at 727}, p-Y705,S727-STAT3(2-770)
  p-Y705,S727-STAT3(2-770): with O-phospho-L-serine at 727, O4'-phospho-L-tyrosine at 705
PMID: 14673173, 11429693, 9343414, 10851062, 9153303, 19797267, 10446219

(16) PTPN11 binds p-Y759-IL6ST
Following Interleukin-6 (IL6) stimulation, Tyrosine-protein phosphatase non-receptor type 11 (PTPN11, SHP2) is recruited to IL6ST (gp130) phosphotyrosine-759 and is subsequently tyrosine-phosphorylated in a JAK1-dependent manner (Schaper et al. 1998, Lehmann et al. 2003, Fischer, 2004). Mutation of Tyr-759 impairs PTPN11 recruitment and phosphorylation (Schaper et al. 1998).
There is a consensus that PTPN11 is involved in IL6-induced activation of the MAPK pathway but the molecular details are uncertain, in particular it is not clear whether the phosphatase activity of PTPN11 is required. Two pathways have been linked with activation of MAPK. One proposed mechanism is that PTPN11 acts as an adaptor for Growth factor receptor-bound protein 2-Son of sevenless homolog 1 (GRB2-SOS1) recruitment (Fukada et al. 1996, Kim & Baumann 1999). Kim & Baumann demonstrate IL6 induced PTPN11 recruitment to p-Tyr-759 of IL6ST but note that relatively little of the PTPN11 remains associated with IL6ST, suggesting that PTPN11 dissociates from the receptors when phosphorylated. This seems inconsistent with a GRB2:SOS1 recruitment role for PTPN11, though it is possible that only low levels or transient recruitment are required. Kim & Baumann demonstrated that IL6 induced ERK activation was not inhibited in cells transfected with a phosphatase inactive mutant of PTPN11, whereas a PTPN11 mutant missing the GRB2 interaction region significantly suppressed ERK activation. This suggests that phosphatase activity is not required for ERK activation while PTPN11 interaction with GRB2 is important. However, overexpression studies can generate artefactual interactions and this interpretation has been questioned (Dance et al. 2008). PTPN11 and the adaptor protein GRB2-associated-binding protein 1 (GAB1) have been reported to couple IL6ST signalling to ERK activation. In this proposal phosphorylated PTPN11 dissociates from IL6ST and becomes associated with membrane associated GAB1 in a complex with PI3-kinases (Takahashi-Tezuka et al. 1998, Eulenfeld & Schaper 2009). PTPN11 interaction is suggested to induce a conformational change in GAB1 that permits GAB1-PI3-kinase activation and enhancement of IL6-induced ERK pathway activation. However this is speculative, the role of PTPN11 phosphatase function is unclear. Other possible mechanisms are outlined by Dance et al. (2008), extrapolated from growth factor receptor mechanisms but with unknown relevance to IL6 and its interaction with IL6ST.
Reaction: PTPN11 [cytosol] + Tyrosine phosphorylated IL6 receptor hexamer:Activated JAKs [plasma membrane] => Tyrosine phosphorylated IL6 receptor hexamer:Activated JAKs:PTPN11 [plasma membrane]
Where:
  Tyrosine phosphorylated IL6 receptor hexamer:Activated JAKs:PTPN11 = complex of PTPN11, Tyrosine phosphorylated IL6 receptor hexamer:Activated JAKs
PMID: 10409724, 8934572, 9794795, 7871433, 9285712, 12403768, 9632795, 17993263, 14611646, 19050043
Leads to: step 17, step 18

(17) PTPN11 is phosphorylated
PTPN11 (SHP2) is tyrosine-phosphorylated in a JAK1-dependent manner (Schaper et al. 1998, Lehmann et al. 2003, Fischer, 2004). Cells lacking JAK1 showed drastically reduced PTPN11 phosphorylation following Interleuikin-6 (IL6) treatment, but it is not entirely clear whether JAK1 directly phosphorylates PTPN11 or alternatively is required for IL6ST activation, which indirectly leads to PTPN11 phosphorylation (Schaper et al, 1998). PTPN11 tyrosine phosphorylation at Y546 or Y584 (usually described as Y542 or Y580 in literature references where numbering is based on a short isoform) relieves the PTP domain from the N-SH2 domain-mediated inhibition (Lu et al. 2001). Studies using catalytically-inactive PTPN11 (Symes et al. 1997) suggest that it may dephosphorylate IL6ST and/or associated signaling factors such as JAKs and STATs, limiting acute phase gene expression (Kim and Baumann, 1999). There is a consensus that SHP2 is involved in IL6-induced activation of the MAPK pathway, but the molecular details are unclear.
Reaction: Tyrosine phosphorylated IL6 receptor hexamer:Activated JAKs:PTPN11 [plasma membrane] + 2 ATP [cytosol] => IL6:Tyrosine phosphorylated hexameric IL-6 receptor:Activated JAKs:p-Y546,Y584-PTPN11 [plasma membrane] + 2 ADP [cytosol]
Catalyst: Tyrosine phosphorylated IL6 receptor hexamer:Activated JAKs:PTPN11 [plasma membrane], non-membrane spanning protein tyrosine kinase activity (active unit: Activated JAK1, JAK2, TYK2) (EC 2.7.10.2)
Where:
  IL6:Tyrosine phosphorylated hexameric IL-6 receptor:Activated JAKs:p-Y546,Y584-PTPN11 = complex of Tyrosine phosphorylated IL6 receptor hexamer:Activated JAKs, p-Y542,Y580-PTPN11
  p-Y542,Y580-PTPN11: with O4'-phospho-L-tyrosine at 542, O4'-phospho-L-tyrosine at 580
PMID: 10409724, 9794795, 9285712, 11684012

(18) PTPN11 binds CBL
SHP2 binds CBL in response to IL-6 stimulation in 293T cells and contributes to the ubiquitination of gp130 (Tanaka et al. 2008).
IL-6 stimulation induced lysosome-dependent degradation of gp130, which correlated with an increase in its K63-linked polyubiquitination. This stimulation-dependent ubiquitination was mediated by CBL, an E3 ligase, which was recruited to gp130 in a tyrosine-phosphorylated SHP2-dependent manner. IL-6 induced a rapid translocation of gp130 from the cell surface to endosomal compartments. The vesicular sorting molecule Hrs contributed to the lysosomal degradation of gp130 by directly recognizing its ubiquitinated form. Deficiency of either Hrs or CBL suppressed gp130 degradation, leading to a prolonged and amplified IL-6 signal.
Reaction: CBL [cytosol] + Tyrosine phosphorylated IL6 receptor hexamer:Activated JAKs:PTPN11 [plasma membrane] => Tyrosine phosphorylated IL6 receptor hexamer:Activated JAKs:PTPN11:CBL [plasma membrane]
Where:
  Tyrosine phosphorylated IL6 receptor hexamer:Activated JAKs:PTPN11:CBL = complex of CBL, Tyrosine phosphorylated IL6 receptor hexamer:Activated JAKs:PTPN11
PMID: 18519587

(19) SOCS3 binds IL6ST
Suppressor of cytokine signaling protein 3 (SOCS3) binds to the same IL6ST (gp130) phosphotyrosine (Tyr-759) as PTPN11 (SHP2) (Schmitz et al. 2000) though they appear to suppress Interleukin-6 (IL6) signaling by independent mechanisms (Lehmann et al. 2003).
Members of the SOCS family (CIS and SOCS1-7) have an N-terminal SH2 domain preceded by an extended SH2 domain (ESS) and kinase inhibitory region (KIR) (Hilton et al. 1998). The related SOCS1 associates with JAKs via its KIR and SH2 domains (Narazaki et al. 1998, Yasukawa et al. 1999) leading to inhibition of JAK signaling and kinase activity. SOCS3 was unable to inhibit JAK kinase activity in vitro, suggesting that SOCS1 and SOCS3 inhibit signaling in different ways (Nicholson et al. 1999), but it is possible that SOCS3's inhibitory actions require binding to both activated receptor gp130 Tyr-759 and the associated JAK for maximal inhibition (Greenhalgh & Hilton 2001). Socs3 deficiency results in prolonged STAT1/3 activation after IL6 but not interferon-gamma (IFNG) stimulation suggesting that SOCS3 has a role in preventing IFNG-like responses in cells stimulated by IL6 (Croker et al. 2003).
Reaction: SOCS3 [cytosol] + Tyrosine phosphorylated IL6 receptor hexamer:Activated JAKs [plasma membrane] => Tyrosine phosphorylated IL6 receptor hexamer:Activated JAKs:SOCS3 [plasma membrane]
PMID: 10064597, 9419338, 9789053, 11527983, 9889194, 12403768, 12754505, 10777583

(20) IL6:sIL6R binds sgp130
Soluble IL6ST (sgp130) binds to circulating Interleukin-6 (IL6) bound to the soluble form of IL6 receptor alpha (IL6:IL6R-2), preventing binding to IL6ST (gp130) on the plasma membrane, thereby specifically inhibiting IL6 trans-signaling (Jostock et al. 2001).
Reaction: IL6:IL6R-2 + IL6ST-2 => IL6:sIL6R:sgp130
Takes place in: extracellular region
PMID: 11121117

Participating genes (14): 6881, 7999, 9093, CBL, IL6, IL6R, IL6ST, JAK1, JAK2, PTPN11, SOCS3, STAT1, STAT3, TYK2